Organism: Homo sapiens
Source: CORUM
Cell line: HEK293SL cells
Purification: bioluminescence resonance energy transfer
Reference: PMID 34508168

Subunits (2):
- NTSR1 (neurotensin receptor 1): Neurotensin receptor type 1
- DRD3 (dopamine receptor D3): D(3) dopamine receptor

Complex: DRD3-NTSR1 complex
Functions: G protein-coupled receptor signaling pathway; G protein-coupled dopamine receptor signaling pathway; G protein-coupled neurotensin receptor activity
Disease: Dopamine D3 receptors (D3R) have been reported to be involved in multiple neuropsychiatric diseases including Schizophrenia, Parkinson's Disease, and neuroinflammation. D3R is upregulated in the context of various drug addictions and targeting D3R with monovalent antagonists or partial agonists is seen as a promising avenue in the context of drug abuse treatment (PMID: 34508168).
Drugs: Bivalent ligands that are composed of two pharmacophores connected by a linker of suitable size are able to engage the binding pockets of two receptors simultaneously. Bivalent D2R-NTSR1 ligands 1a-d and 2a-d were used because their dopaminergic pharmacophores are not selective among members of the D2-like receptor subfamily (D2R, D3R and D4R). The bivalent ligands 1a and 2a comprising a short linker showed selective binding to D3R-NTSR1 heterodimers over D2R-NTSR1 heterodimers. In contrast to stimulation with monovalent ligands, bivalent engagement of D3R-NTSR1 dimers leads to internalisation of the heteromeric complex, revealing unique pharmacological properties of bivalent ligands. Bivalent ligand binding at D3R-NTSR1 heteromeric complexes occurs at very low ligand concentration and fosters the interaction of the D3R and NTSR1 protomers (PMID: 34508168).
